Streptomycin biosynthesis in Kluyveromyces marxianus
Subsystem of Kluyveromyces_marxianus-GEM, a genome-scale metabolic model of Kluyveromyces marxianus. It holds 3 reactions and 4 genes.

1. ATP:D-glucose 6-phosphotransferase (r_1070), EC 2.7.1.1, 2.7.1.2
   ATP + D-glucose + H+ -> ADP + D-glucose 6-phosphate  (cytoplasm)
   Genes: GLK1 [KLMA_10051]
   KEGG R00299

2. 1D-myo-inositol-3-phosphate lyase (isomerizing) (r_1071), EC 5.5.1.4
   D-glucose 6-phosphate <-> 1D-myo-inositol 3-phosphate + 2 H+  (cytoplasm)
   Genes: INO1 [KLMA_50488]
   KEGG R07324

3. alpha-D-glucose 1,6-phosphomutase (r_1072), EC 5.4.2.2, 5.4.2.5
   D-glucose 1-phosphate + 2 H+ <-> D-glucose 6-phosphate  (cytoplasm)
   Genes: PGM2 [KLMA_30099] or PGM3 [KLMA_80051]
   KEGG R08639